MNXR148246: L-glycol:NADP+ oxidoreductase

Reaction: an L-glycol + NADP(+) = 2-Hydroxycarbonyl compound + NADPH
Not balanced or not checked.
Compounds:
- an L-glycol (MNXM3038; chebi:27636), C2H5O2*, charge 0, SMILES [*][C@@H](O)CO
- NADP(+) (MNXM5; chebi:58349), C21H25N7O17P3, charge -3, SMILES NC(=O)C1=CC=C[N+]([C@@H]2O[C@H](COP(=O)([O-])OP(=O)([O-])OC[C@H]3O[C@@H](N4C=NC5=C4N=CN=C5N)[C@H](OP(=O)([O-])[O-])[C@@H]3O)[C@@H](O)[C@H]2O)=C1
- 2-Hydroxycarbonyl compound (MNXM733554; seedM:cpd12366), C2H3O2*, charge 0, SMILES [*]C(O)C=O
- NADPH (MNXM738702; chebi:57783), C21H26N7O17P3, charge -4, SMILES NC(=O)C1=CN([C@@H]2O[C@H](COP(=O)([O-])OP(=O)([O-])OC[C@H]3O[C@@H](N4C=NC5=C4N=CN=C5N)[C@H](OP(=O)([O-])[O-])[C@@H]3O)[C@@H](O)[C@H]2O)C=CC1
EC numbers: 1.1.1.185 (L-glycol dehydrogenase)

The same reaction in each source database:
- ModelSEED rxn06417 (L-glycol:NADP+ oxidoreductase; R03585): NADP + L-Glycol = NADPH + H+ + 2-Hydroxycarbonyl compound
